Organism: Salmonella paratyphi C (strain RKS4594)

Sub-pathway: L-histidine from 5-phospho-alpha-D-ribose 1-diphosphate
Step 1 of 9: ATP phosphoribosyltransferase, gene hisG (SPC_1641), UniProt C0Q1K3, EC 2.4.2.17
  1-(5-phospho-beta-D-ribosyl)-ATP + diphosphate = 5-phospho-alpha-D-ribose 1-diphosphate + ATP [RHEA:18473]
  Cofactors: Mg(2+)
  Regulation: Feedback inhibited by histidine.
  Location: Cytoplasm
  Evidence for the pathway: by sequence model
Step 4 of 9: 1-(5-phosphoribosyl)-5-[(5-phosphoribosylamino)methylideneamino] imidazole-4-carboxamide isomerase, gene hisA (SPC_1636), UniProt C0Q1J8, EC 5.3.1.16
  1-(5-phospho-beta-D-ribosyl)-5-[(5-phospho-beta-D-ribosylamino)methylideneamino]imidazole-4-carboxamide = 5-[(5-phospho-1-deoxy-D-ribulos-1-ylimino)methylamino]-1-(5-phospho-beta-D-ribosyl)imidazole-4-carboxamide [RHEA:15469]
  Location: Cytoplasm
  Evidence for the pathway: by sequence model
Step 5 of 9: Imidazole glycerol phosphate synthase subunit HisF, gene hisF (SPC_1635), UniProt C0Q1J7, EC 4.3.2.10
  5-[(5-phospho-1-deoxy-D-ribulos-1-ylimino)methylamino]-1-(5-phospho-beta-D-ribosyl)imidazole-4-carboxamide + L-glutamine = D-erythro-1-(imidazol-4-yl)glycerol 3-phosphate + 5-amino-1-(5-phospho-beta-D-ribosyl)imidazole-4-carboxamide + L-glutamate + H(+) [RHEA:24793]
  Location: Cytoplasm
  Evidence for the pathway: by sequence model
Step 7 of 9: Histidinol-phosphate aminotransferase, gene hisC (SPC_1639), UniProt C0Q1K1, EC 2.6.1.9
  L-histidinol phosphate + 2-oxoglutarate = 3-(imidazol-4-yl)-2-oxopropyl phosphate + L-glutamate [RHEA:23744]
  Cofactors: pyridoxal 5'-phosphate
  Evidence for the pathway: by sequence model

Pathway: L-histidine biosynthesis (amino-acid biosynthesis) in Salmonella paratyphi C (strain RKS4594).
